# Disul
KEGG compound C19071

Properties:
* Formula: C8H8Cl2O5S
* Exact mass: 285.9469
* Mol weight: 287.1171

Classification:
* Pesticides > Obsolete pesticides > Herbicides > Phenoxy herbicides

Cross-references:
* CAS: 149-26-8
* PubChem: 124489743
* ChEBI: 82196
